Pathway figure: Extracellular domain consists of five cadherin-type repeats bound together by calcium ions, forming a parallel cadherin dimer
Paper: The Role of Carcinogenesis-Related Biomarkers in the Wnt Pathway and Their Effects on Epithelial–Mesenchymal Transition (EMT) in Oral Squamous Cell Carcinoma. Yunpeng Bai, et al. Cancers (Basel). 2020 Mar;12(3):555. PMC7139589, F3
Text mining of the figure suggests these Homo sapiens genes: EGF, CTNNB1, CCND1, EGFR
Text mining of the figure suggests these Mus musculus genes: Egf, Ctnnb1, Myc, Ccnd1, Egfr

Caption: The extracellular domain consists of five cadherin-type repeats bound together by calcium ions, forming a parallel cadherin dimer. In the cytoplasmic domain, the core universal-catenin complex consists of p120 catenin bound to the juxta-membrane region, and β-catenin, bound to the distal region, which in turn binds α-catenin; α-catenin then binds through actin or actin-binding proteins [,]. In contrast, while epidermal growth factor (EGF) binds to its receptor (EGFR) and activates EGFR, the phosphorylation of β-catenin and GSK-3β are induced. This leads to dissociation of β-catenin from the cadherin-catenin protein complex and translocation into the nucleus (phosphorylated GSK-3β also induces uncoupling of β-catenin from the destruction complex and translocation into the core through the canonical Wnt signaling pathway). Consequently, nuclear β-catenin binds with TCF/LEF and induces the transcription of the Wnt target gene, which affects the cell cycle, migration, and invasion [,].
